Organism: Homo sapiens

Regulation collected from pathway and interaction resources:
1. AR (Androgen receptor) regulates transcription of [this gene product] [HTRIdb; PMID 20610535]
2. ESR1 (Estrogen receptor) regulates transcription of [this gene product] [HTRIdb; PMID 18414489]

Intercellular roles and location: intracellular

Target: IMUP
Identifier: Q9GZP8
Protein name: Immortalization up-regulated protein